OptFlux repository model AraGEM: Nucleotide sugars metabolism
Organism: Arabidopsis thaliana
12 reactions and 20 genes.

1. UDP-glucose pyrophosphorylase (R00289_c), EC 2.7.7.9
   UTP_c + D-Glucose 1-phosphate => Pyrophosphate_c + UDP-glucose  (cytosol)
   Genes: UGP2

2. galactose-1-phosphate uridyl transferase-related protein (R00502_c), EC 2.7.7.10
   UTP_c + alpha-D-Galactose 1-phosphate <=> Pyrophosphate_c + UDP-D-galactose  (cytosol)
   Genes: AT5G18200

3. UDP-glucose 4-epimerase / UDP-galactose 4-epimerase / Galactowaldenase (R00291_c), EC 5.1.3.2
   UDP-glucose <=> UDP-D-galactose  (cytosol)
   Genes: UGE1 or MUR4 or UGE3 or RHD1 or MEE25 or UGE2

4. UDP-glucose 6-dehydrogenase, putative (R00286_c), EC 1.1.1.22
   UDP-glucose + H2O_c + 2 NAD+ => UDP-glucuronate + 2 NADH + H+_c  (cytosol)
   Genes: UGD1 or UGD2 or UGD3 or UDG4

5. UDP-glucuronate decarboxylase (R01384_c), EC 4.1.1.35
   UDP-glucuronate => UDP-D-xylose + CO2_c  (cytosol)

6. 1,4-beta-D-xylan synthase (R03928_c), EC 2.4.2.24
   UDP-D-xylose => UDP + 1,4-beta-D-Xylan  (cytosol)

7. xylan 1,4-beta-xylosidase (R01433_c), EC 3.2.1.37
   1,4-beta-D-Xylan + H2O_c => D-Xylose_c  (cytosol)

8. UDP-sulfoquinovose synthase / sulfite:UDP-glucose sulfotransferase / sulfolipid biosynthesis protein (SQD1) (R05775_c), EC 3.13.1.1
   UDP-glucose + HSO3- => UDP-6-sulfoquinovose + H2O_c  (cytosol)
   Genes: SQD1

9. glycosyl hydrolase family 1 protein / beta-glucosidase, putative (BG1) (R04937_c), EC 3.2.1.-
   Pentosans + H2O_c => Pentosans + D-Xylose_c  (cytosol)
   Genes: ISA1 or BGLU27 or ISA3 or BGLU31 or BGLU32

10. glycosyl hydrolase family 1 protein / beta-glucosidase, putative (BG1) (R04938_c), EC 3.2.1.-
   Pentosans + H2O_c => Pentosans + L-Arabinose  (cytosol)
   Genes: ISA1 or BGLU27 or ISA3 or BGLU31 or BGLU32

11. NAD-dependent epimerase/dehydratase family protein (R02771_c), EC 4.2.1.46
   dTDP-glucose => dTDP-4-dehydro-6-deoxy-alpha-D-glucose + H2O_c  (cytosol)
   Genes: UXS5 or UXS1

12. UDP-glucose 4-epimerase / UDP-galactose 4-epimerase / Galactowaldenase (R02984_c), EC 5.1.3.2
   dTDP-glucose <=> dTDP-galactose  (cytosol)
   Genes: UGE1 or MUR4 or UGE3 or RHD1 or MEE25 or UGE2

Genes: UGD1, UGD2, UGD3, UDG4, UGP2, UGE1, MUR4, UGE3, RHD1, MEE25, UGE2, AT5G18200, UXS5, UXS1, ISA1, BGLU27, ISA3, BGLU31, BGLU32, SQD1